Riboflavin biosynthesis in Yersinia pseudotuberculosis serotype O:1b (strain IP 31758)

Class: Cofactor biosynthesis

Sub-pathway: 2-hydroxy-3-oxobutyl phosphate from D-ribulose 5-phosphate
Step 1 of 1: 3,4-dihydroxy-2-butanone 4-phosphate synthase, gene ribB (YpsIP31758_0567), UniProt A7FE82, EC 4.1.99.12
  D-ribulose 5-phosphate = (2S)-2-hydroxy-3-oxobutyl phosphate + formate + H(+) [RHEA:18457]
  Cofactors: Mg(2+), Mn(2+)
  Function: Catalyzes the conversion of D-ribulose 5-phosphate to formate and 3,4-dihydroxy-2-butanone 4-phosphate.
  Evidence for the pathway: by sequence model

Sub-pathway: riboflavin from 2-hydroxy-3-oxobutyl phosphate and 5-amino-6-(D-ribitylamino)uracil
Step 1 of 2: 6,7-dimethyl-8-ribityllumazine synthase, gene ribH (YpsIP31758_3116), UniProt A7FLE8, EC 2.5.1.78
  (2S)-2-hydroxy-3-oxobutyl phosphate + 5-amino-6-(D-ribitylamino)uracil = 6,7-dimethyl-8-(1-D-ribityl)lumazine + phosphate + 2 H2O + H(+) [RHEA:26152]
  Evidence for the pathway: by sequence model
